# tamoxifen citrate
Type: chemical
Organism: Homo sapiens
Identifier: CHEBI:9397

Targets:
1. tamoxifen citrate (chemical) down-regulates the activity of ESR1 by chemical inhibition. PMID 20512796
2. tamoxifen citrate (chemical) down-regulates the activity of ESR2 by chemical inhibition. PMID 20512796